A glycan

Properties
* Mass: 3026.8
* Composition: (Gal)3 (GlcNAc)5 (LFuc)1 (Man)3 (Neu5Ac)3

This glycan is (Gal)3 (GlcNAc)5 (LFuc)1 (Man)3 (Neu5Ac)3.
KEGG glycan G04436

Cross-references
* CCSD
* GlyTouCan: G49544FY
* JCGGDB: JCGG-STR010950
